Data on one enzyme class from the literature (BRENDA) (part 8 of 19)
Reaction: D-tryptophan + O2 = N-formyl-D-kynurenine
IC50 in Homo sapiens: 0.00079 mM for N-[4-(2-tert-butylphenoxy)[1,1'-biphenyl]-3-yl]-N'-(4-methylphenyl)urea (pH and temperature not specified in the publication, cellular assay of kynurenine production) [Markwalder 2017]; 0.00083 mM for 4'-(2-chlorophenoxy)-3'-[[(4-chlorophenyl)carbamoyl]amino]-4-methoxy[1,1'-biphenyl]-3-carboxylic acid (pH and temperature not specified in the publication, cellular assay of kynurenine production) [Markwalder 2017]; 0.00084 mM for 4'-(2-chlorophenoxy)-4-methoxy-3'-[[(4-methylphenyl)carbamoyl]amino][1,1'-biphenyl]-3-carboxylic acid (pH and temperature not specified in the publication, cellular assay of kynurenine production) [Markwalder 2017]; 0.001 mM for N-[4-(2-tert-butylphenoxy)[1,1'-biphenyl]-3-yl]-N'-(2-methylphenyl)urea (pH and temperature not specified in the publication, cellular assay of kynurenine production) [Markwalder 2017]; 0.0015 mM for N-[4-(2-tert-butylphenoxy)[1,1'-biphenyl]-3-yl]-N'-phenylurea (pH and temperature not specified in the publication, cellular assay of kynurenine production) [Markwalder 2017]; 0.0018 mM for N-[4-(2-tert-butylphenoxy)[1,1'-biphenyl]-3-yl]-N'-(4-methoxyphenyl)urea (pH and temperature not specified in the publication, cellular assay of kynurenine production) [Markwalder 2017]; 0.0021 mM for 4'-(2-chlorophenoxy)-4-methoxy-3'-[[(4-methoxyphenyl)carbamoyl]amino][1,1'-biphenyl]-3-carboxylic acid (pH and temperature not specified in the publication, cellular assay of kynurenine production) [Markwalder 2017]; 0.0024 mM for 4'-(2-chlorophenoxy)-3'-([[4-(2-hydroxypropan-2-yl)phenyl]carbamoyl]amino)-4-methoxy[1,1'-biphenyl]-3-carboxylic acid (pH and temperature not specified in the publication, cellular assay of kynurenine production) [Markwalder 2017]; 0.0024 mM for 4'-(2-tert-butylphenoxy)-4-chloro-3'-[[(4-methylphenyl)carbamoyl]amino][1,1'-biphenyl]-3-carboxylic acid (pH and temperature not specified in the publication, cellular assay of kynurenine production) [Markwalder 2017]; 0.0026 mM for N-[4-(2-tert-butylphenoxy)[1,1'-biphenyl]-3-yl]-N'-[4-(difluoromethoxy)phenyl]urea (pH and temperature not specified in the publication, cellular assay of kynurenine production) [Markwalder 2017]; 0.0029 mM for N-(4-bromophenyl)-N'-[4-(2-tert-butylphenoxy)[1,1'-biphenyl]-3-yl]urea (pH and temperature not specified in the publication, cellular assay of kynurenine production) [Markwalder 2017]; 0.004 mM for N-[4-(2-tert-butylphenoxy)[1,1'-biphenyl]-3-yl]-N'-[4-(trifluoromethoxy)phenyl]urea (pH and temperature not specified in the publication, cellular assay of kynurenine production) [Markwalder 2017]
IC50 in Homo sapiens: 0.0045 mM for 4'-(2-tert-butylphenoxy)-2-fluoro-3'-[[(4-methylphenyl)carbamoyl]amino][1,1'-biphenyl]-3-carboxylic acid (pH and temperature not specified in the publication, cellular assay of kynurenine production) [Markwalder 2017]; 0.006 mM for 4'-(2-chlorophenoxy)-3'-[[(4-cyanophenyl)carbamoyl]amino]-4-methoxy[1,1'-biphenyl]-3-carboxylic acid (pH and temperature not specified in the publication, cellular assay of kynurenine production) [Markwalder 2017]; 0.00001 mM for epacadostat (pH and temperature not specified in the publication) [Griglio 2018]; 0.00008 mM for N-[[3-(4-bromophenyl)imidazo[2,1-b][1,3]thiazol-5-yl]methyl]-4-oxobutanamide (pH and temperature not specified in the publication) [Griglio 2018]; 0.0002 mM for 2-([[3-(4-bromophenyl)imidazo[2,1-b][1,3]thiazol-5-yl]methyl]amino)-2-oxoethyl (4-hydroxyphenyl)acetate (pH and temperature not specified in the publication) [Griglio 2018]; 0.00034 mM for 2-([[3-(4-bromophenyl)imidazo[2,1-b][1,3]thiazol-5-yl]methyl]amino)-2-oxoethyl (4-cyanophenyl)acetate (pH and temperature not specified in the publication) [Griglio 2018]; 0.00045 mM for N-[[3-(4-bromophenyl)imidazo[2,1-b][1,3]thiazol-5-yl]methyl]-N2-[(3-hydroxyphenyl)acetyl]-N2-methylglycinamide (pH and temperature not specified in the publication) [Griglio 2018]; 0.00058 mM for 2-([[3-(4-bromophenyl)imidazo[2,1-b][1,3]thiazol-5-yl]methyl]amino)-2-oxoethyl phenylacetate (pH and temperature not specified in the publication) [Griglio 2018]; 0.00063 mM for N-[[3-(4-bromophenyl)imidazo[2,1-b][1,3]thiazol-5-yl]methyl]-N2-methyl-N2-[(3-nitrophenyl)acetyl]glycinamide (pH and temperature not specified in the publication) [Griglio 2018]; 0.00069 mM for N-[[3-(4-bromophenyl)imidazo[2,1-b][1,3]thiazol-5-yl]methyl]-N2-methyl-N2-(phenylacetyl)glycinamide (pH and temperature not specified in the publication) [Griglio 2018]; 0.00073 mM for N-[[3-(4-bromophenyl)imidazo[2,1-b][1,3]thiazol-5-yl]methyl]-N2-methyl-N2-[(2-nitrophenyl)acetyl]glycinamide (pH and temperature not specified in the publication) [Griglio 2018]; 0.00081 mM for N-[[3-(4-bromophenyl)imidazo[2,1-b][1,3]thiazol-5-yl]methyl]-N2-methyl-N2-[(4-nitrophenyl)acetyl]glycinamide (pH and temperature not specified in the publication) [Griglio 2018]; 0.00087 mM for 2-([[3-(4-bromophenyl)imidazo[2,1-b][1,3]thiazol-5-yl]methyl]amino)-2-oxoethyl (2-hydroxyphenyl)acetate (pH and temperature not specified in the publication) [Griglio 2018]; 0.000004 mM for N-[4-[bis(2-methylpropyl)amino]-2'-(1H-tetrazol-5-yl)[1,1'-biphenyl]-3-yl]-N'-(4-methylphenyl)urea (pH and temperature not specified in the publication, cellular assay of kynurenine production) [Williams 2018]
IC50 in Homo sapiens: 0.000005 mM for N-[4-[bis(2-methylpropyl)amino]-2'-(1H-tetrazol-5-yl)[1,1'-biphenyl]-3-yl]-2-(4-methylphenyl)acetamide (pH and temperature not specified in the publication, cellular assay of kynurenine production) [Williams 2018]; 0.000013 mM for 4'-[bis(2-methylpropyl)amino]-3'-[[(4-methylphenyl)carbamoyl]amino][1,1'-biphenyl]-2-carboxylic acid (pH and temperature not specified in the publication, cellular assay of kynurenine production) [Williams 2018]; 0.000014 mM for 4'-[cyclohexyl(methyl)amino]-3'-[[(4-methylphenyl)carbamoyl]amino][1,1'-biphenyl]-2-carboxylic acid (pH and temperature not specified in the publication, cellular assay of kynurenine production) [Williams 2018]; 0.000023 mM for 4'-[cyclopentyl(ethyl)amino]-3'-[[(4-methylphenyl)carbamoyl]amino][1,1'-biphenyl]-2-carboxylic acid (pH and temperature not specified in the publication, cellular assay of kynurenine production) [Williams 2018]; 0.000028 mM for 1-[4-[bis(2-methylpropyl)amino]-2'-(1H-tetrazol-5-yl)[1,1'-biphenyl]-3-yl]-3-(4-methylphenyl)imidazolidin-2-one (pH and temperature not specified in the publication, cellular assay of kynurenine production) [Williams 2018]; 0.000042 mM for 3'-[[(4-methylphenyl)carbamoyl]amino]-4'-[(2-methylpropyl)(propan-2-yl)amino][1,1'-biphenyl]-2-carboxylic acid (pH and temperature not specified in the publication, cellular assay of kynurenine production) [Williams 2018]; 0.000045 mM for 4'-(dibutylamino)-3'-[[(4-methylphenyl)carbamoyl]amino][1,1'-biphenyl]-2-carboxylic acid (pH and temperature not specified in the publication, cellular assay of kynurenine production) [Williams 2018]; 0.00007 mM for 4'-(2-tert-butylphenoxy)-3'-[[(4-methylphenyl)carbamoyl]amino][1,1'-biphenyl]-2-carboxylic acid (pH and temperature not specified in the publication, cellular assay of kynurenine production) [Williams 2018]; 0.000076 mM for N-(4'-[bis(2-methylpropyl)amino]-3'-[[(4-methylphenyl)carbamoyl]amino][1,1'-biphenyl]-2-yl)-1,1,1-trifluoromethanesulfonamide (pH and temperature not specified in the publication, cellular assay of kynurenine production) [Williams 2018]; 0.000097 mM for N-[4-[bis(2-methylpropyl)amino]-2'-(1H-tetrazol-5-yl)[1,1'-biphenyl]-3-yl]-2-(4-methylphenyl)acetamide (pH and temperature not specified in the publication, cellular assay of kynurenine production) [Williams 2018]; 0.000159 mM for 3'-[[(4-methylphenyl)carbamoyl]amino]-4'-[(4aS,8aS)-octahydroquinolin-1(2H)-yl][1,1'-biphenyl]-2-carboxylic acid (pH and temperature not specified in the publication, cellular assay of kynurenine production) [Williams 2018]
IC50 in Homo sapiens: 0.000348 mM for 4'-[bis(cyclopropylmethyl)amino]-3'-[[(4-methylphenyl)carbamoyl]amino][1,1'-biphenyl]-2-carboxylic acid (pH and temperature not specified in the publication, cellular assay of kynurenine production) [Williams 2018]; 0.000405 mM for N'-[4-[bis(2-methylpropyl)amino]-2'-(1H-tetrazol-5-yl)[1,1'-biphenyl]-3-yl]-N-methyl-N-(4-methylphenyl)urea (pH and temperature not specified in the publication, cellular assay of kynurenine production) [Williams 2018]; 0.000504 mM for 4'-(cyclohexylamino)-3'-[[(4-methylphenyl)carbamoyl]amino][1,1'-biphenyl]-2-carboxylic acid (pH and temperature not specified in the publication, cellular assay of kynurenine production) [Williams 2018]; 0.0006 mM for 4'-(2-tert-butylanilino)-3'-[[(4-methylphenyl)carbamoyl]amino][1,1'-biphenyl]-2-carboxylic acid (pH and temperature not specified in the publication, cellular assay of kynurenine production) [Williams 2018]; 0.000661 mM for 4'-[bis(2-methylpropyl)amino]-N-(methanesulfonyl)-3'-[[(4-methylphenyl)carbamoyl]amino][1,1'-biphenyl]-2-carboxamide (pH and temperature not specified in the publication, cellular assay of kynurenine production) [Williams 2018]; 0.000097 mM for INCB024360 (pH and temperature not specified in the publication) [Kong 2020]; 0.00016 mM for 3-[2-(ethylamino)ethyl]-5-(pyridin-3-yl)-1H-indole-4,7-dione (pH and temperature not specified in the publication) [Kong 2020]; 0.0005 mM for 3-[2-(dimethylamino)ethyl]-5-(pyridin-3-yl)-1H-indole-4,7-dione (pH and temperature not specified in the publication) [Kong 2020]; 0.00051 mM for 3-(2-aminoethyl)-5-(pyridin-3-yl)-1H-indole-4,7-dione (pH and temperature not specified in the publication) [Kong 2020]; 0.00051 mM for 3-[2-[(propan-2-yl)amino]ethyl]-5-(pyridin-3-yl)-1H-indole-4,7-dione (pH and temperature not specified in the publication) [Kong 2020]; 0.00056 mM for 3-[2-(tert-butylamino)ethyl]-5-(pyridin-3-yl)-1H-indole-4,7-dione (pH and temperature not specified in the publication) [Kong 2020]; 0.00077 mM for N-[2-[4,7-dioxo-5-(pyridin-3-yl)-4,7-dihydro-1H-indol-3-yl]ethyl]-2,2-dimethylpropanamide (pH and temperature not specified in the publication) [Kong 2020]; 0.00088 mM for 3-[2-(propylamino)ethyl]-5-(pyridin-3-yl)-1H-indole-4,7-dione (pH and temperature not specified in the publication) [Kong 2020]; 0.00136 mM for N-[2-[4,7-dioxo-5-(pyridin-3-yl)-4,7-dihydro-1H-indol-3-yl]ethyl]acetamide (pH and temperature not specified in the publication) [Kong 2020]; 0.0015 mM for 3-[2-(cyclohexylamino)ethyl]-5-(pyridin-3-yl)-1H-indole-4,7-dione (pH and temperature not specified in the publication) [Kong 2020]
IC50 in Homo sapiens: 0.0019 mM for tert-butyl [2-[4,7-dioxo-5-(pyridin-3-yl)-4,7-dihydro-1H-indol-3-yl]ethyl]carbamate (pH and temperature not specified in the publication) [Kong 2020]; 0.00208 mM for N-[2-[4,7-dioxo-5-(pyridin-3-yl)-4,7-dihydro-1H-indol-3-yl]ethyl]benzamide (pH and temperature not specified in the publication) [Kong 2020]; 0.00209 mM for tert-butyl [2-[5-(2-fluorophenyl)-4,7-dioxo-4,7-dihydro-1H-indol-3-yl]ethyl]carbamate (pH and temperature not specified in the publication) [Kong 2020]; 0.00226 mM for 3-[2-(diethylamino)ethyl]-5-(pyridin-3-yl)-1H-indole-4,7-dione (pH and temperature not specified in the publication) [Kong 2020]; 0.00238 mM for tert-butyl [2-[5-(2-methoxyphenyl)-4,7-dioxo-4,7-dihydro-1H-indol-3-yl]ethyl]carbamate (pH and temperature not specified in the publication) [Kong 2020]; 0.00294 mM for tert-butyl [2-(4,7-dioxo-5-phenyl-4,7-dihydro-1H-indol-3-yl)ethyl]carbamate (pH and temperature not specified in the publication) [Kong 2020]; 0.00351 mM for N-[2-[4,7-dioxo-5-(pyridin-3-yl)-4,7-dihydro-1H-indol-3-yl]ethyl]benzenesulfonamide (pH and temperature not specified in the publication) [Kong 2020]; 0.004 mM for 3-[2-[(2-phenylethyl)amino]ethyl]-5-(pyridin-3-yl)-1H-indole-4,7-dione (pH and temperature not specified in the publication) [Kong 2020]; 0.00009 mM for epacadostat (pH and temperature not specified in the publication) [Li 2020]; 0.00012 mM for (2E)-3-(8-fluoro-6,12-dioxo-6,12-dihydroindolo[2,1-b]quinazolin-2-yl)prop-2-enoic acid (pH and temperature not specified in the publication) [Li 2020]; 0.00019 mM for ethyl (2E)-3-(8-fluoro-6,12-dioxo-6,12-dihydroindolo[2,1-b]quinazolin-2-yl)prop-2-enoate (pH and temperature not specified in the publication) [Li 2020]; 0.00046 mM for 8-fluoro-6,12-dioxo-6,12-dihydroindolo[2,1-b]quinazoline-2-carbaldehyde (pH and temperature not specified in the publication) [Li 2020]; 0.00046 mM for methyl 1-[(8-fluoro-6,12-dioxo-6,12-dihydroindolo[2,1-b]quinazolin-2-yl)methyl]prolinate (pH and temperature not specified in the publication) [Li 2020]; 0.00048 mM for 1-[(8-fluoro-6,12-dioxo-6,12-dihydroindolo[2,1-b]quinazolin-2-yl)methyl]piperidine-4-carboxylic acid (pH and temperature not specified in the publication) [Li 2020]; 0.000534 mM for 8-fluorotryptanthrin (pH and temperature not specified in the publication) [Li 2020]; 0.00055 mM for 1-[(8-fluoro-6,12-dioxo-6,12-dihydroindolo[2,1-b]quinazolin-2-yl)methyl]proline (pH and temperature not specified in the publication) [Li 2020]; 0.00057 mM for 1-[(8-fluoro-6,12-dioxo-6,12-dihydroindolo[2,1-b]quinazolin-2-yl)methyl]piperidine-3-carboxylic acid (pH and temperature not specified in the publication) [Li 2020]
IC50 in Homo sapiens: 0.00078 mM for 8-fluoro-2-[(1H-1,2,3-triazol-1-yl)methyl]indolo[2,1-b]quinazoline-6,12-dione (pH and temperature not specified in the publication) [Li 2020]; 0.0012 mM for methyl 1-[(8-fluoro-6,12-dioxo-6,12-dihydroindolo[2,1-b]quinazolin-2-yl)methyl]piperidine-4-carboxylate (pH and temperature not specified in the publication) [Li 2020]; 0.00143 mM for methyl 1-[(8-fluoro-6,12-dioxo-6,12-dihydroindolo[2,1-b]quinazolin-2-yl)methyl]piperidine-3-carboxylate (pH and temperature not specified in the publication) [Li 2020]; 0.00179 mM for (8-fluoro-6,12-dioxo-6,12-dihydroindolo[2,1-b]quinazolin-2-yl)boronic acid (pH and temperature not specified in the publication) [Li 2020]; 0.01309 mM for 8-fluoro-2-(4,4,5,5-tetramethyl-1,3,2-dioxaborolan-2-yl)indolo[2,1-b]quinazoline-6,12-dione (pH and temperature not specified in the publication) [Li 2020]; 0.000011 mM for antisense oligonucleotide A06030H (pH and temperature not specified in the publication, cellular assay of kynurenine production) [Klar 2020]; 0.000017 mM for antisense oligonucleotide A06007H (pH and temperature not specified in the publication, cellular assay of kynurenine production) [Klar 2020]; 0.000036 mM for antisense oligonucleotide A06008H (pH and temperature not specified in the publication, cellular assay of kynurenine production) [Klar 2020]; 0.000049 mM for antisense oligonucleotide A06043H (pH and temperature not specified in the publication, cellular assay of kynurenine production) [Klar 2020]; 0.000078 mM for antisense oligonucleotide A06045H (pH and temperature not specified in the publication, cellular assay of kynurenine production) [Klar 2020]; 0.000205 mM for antisense oligonucleotide A06044H (pH and temperature not specified in the publication, cellular assay of kynurenine production) [Klar 2020]; 0.000368 mM for antisense oligonucleotide A07006H (pH and temperature not specified in the publication, cellular assay of kynurenine production) [Klar 2020]; 0.000842 mM for antisense oligonucleotide A07058H (pH and temperature not specified in the publication, cellular assay of kynurenine production) [Klar 2020]; 0.0088 mM for 5-[(2E)-2-[(4-bromophenyl)methylidene]hydrazinyl]-1-(naphthalen-1-yl)tetrazolidine (pH 6.5, 37°C) [Xu 2017]; 0.0238 mM for N-[(1,3-benzothiazol-2-yl)sulfanyl]-2-nitrobenzene-1-sulfonamide (pH 6.5, 37°C) [Xu 2017]; 0.0077 mM for kushenol E (pH 6.5, 37°C) [Kwon 2019]; 0.0193 mM for sophoraflavanone B (pH 6.5, 37°C) [Kwon 2019]; 0.0234 mM for (-)-kurarinone (pH 6.5, 37°C) [Kwon 2019]
IC50 in Homo sapiens: 0.0235 mM for noranhydroicaritin (pH 6.5, 37°C) [Kwon 2019]; 0.0254 mM for kushenol F (pH 6.5, 37°C) [Kwon 2019]; 0.0314 mM for (2S)-2'-methoxy kurarinone (pH 6.5, 37°C) [Kwon 2019]; 0.4233 mM for 1-methyl-tryptophan (pH 6.5, 37°C) [Kwon 2019]; 0.0000164 mM for 1-(4-cyanophenyl)-3-(3-(cyclopropylethynyl)imidazo[2,1-b]thiazol-5-yl)thiourea (pH and temperature not specified in the publication) [Peng 2020]; 0.000256 mM for 5-(4-chlorophenyl)-3-[(2-methylpropyl)sulfanyl][1,3]thiazolo-[2,3-c][1,2,4]triazole (pH and temperature not specified in the publication) [Peng 2020]; 0.000339 mM for 1-(4-bromophenyl)-2-[[5-(4-chlorophenyl)[1,3]thiazolo[2,3-c]-[1,2,4]triazol-3-yl]sulfanyl]ethanone (pH and temperature not specified in the publication) [Peng 2020]; 0.000379 mM for 3-(4-bromophenyl)imidazo[2,1-b][1,3]thiazole (pH and temperature not specified in the publication) [Peng 2020]; 0.000056 mM for N-(3-bromo-4-fluorophenyl)-N'-hydroxy-4-[[2-(sulfamoylamino)ethyl]amino]-1,2,5-oxadiazole-3-carboximidamide (22°C, pH 6.5) [Ning 2021]; 0.000081 mM for 1-cyclohexyl-2-(5H-imidazo[5,1-a]isoindol-5-yl)ethan-1-ol (22°C, pH 6.5) [Ning 2021]; 0.00029 mM for 6-bromo-N-[[(1S,2S)-2-chlorocyclohexyl]methyl]-1H-indazol-4-amine (22°C, pH 6.5) [Ning 2021]; 0.00064 mM for (1R,2S)-2-[[(6-bromo-1H-indazol-4-yl)amino]methyl]cyclohexan-1-ol (22°C, pH 6.5) [Ning 2021]; 0.0007 mM for N-[[(1S,2R)-2-aminocyclohexyl]methyl]-6-bromo-1H-indazol-4-amine (22°C, pH 6.5) [Ning 2021]; 0.00109 mM for 6-bromo-N-(cyclohexylmethyl)-1H-indazol-4-amine (22°C, pH 6.5) [Ning 2021]; 0.00123 mM for (1R,2S)-2-[[(5-bromo-1H-indazol-4-yl)amino]methyl]cyclohexan-1-ol (22°C, pH 6.5) [Ning 2021]; 0.00142 mM for N-[[(1S,2S)-2-aminocyclohexyl]methyl]-6-bromo-1H-indazol-4-amine (22°C, pH 6.5) [Ning 2021]; 0.00161 mM for N-(4-[[(6-bromo-1H-indazol-4-yl)amino]methyl]cyclohexylidene)hydroxylamine (22°C, pH 6.5) [Ning 2021]; 0.00187 mM for (1R,2S)-2-[[(6-methyl-1H-indazol-4-yl)amino]methyl]cyclohexan-1-ol (22°C, pH 6.5) [Ning 2021]; 0.00285 mM for (1S,2R)-2-[[(6-bromo-1H-indazol-4-yl)amino]methyl]cyclohexan-1-ol (22°C, pH 6.5) [Ning 2021]; 0.00317 mM for (1R,2S)-2-([[6-(trifluoromethyl)-1H-indazol-4-yl]amino]methyl)cyclohexan-1-ol (22°C, pH 6.5) [Ning 2021]; 0.00366 mM for methyl 4-([[(1S,2R)-2-hydroxycyclohexyl]methyl]amino)-1H-indazole-6-carboxylate (22°C, pH 6.5) [Ning 2021]; 0.00412 mM for 2-[[(6-bromo-1H-indazol-4-yl)amino]methyl]cyclohexan-1-ol (22°C, pH 6.5) [Ning 2021]; 0.00474 mM for 6-bromo-N-[[(2S)-pyrrolidin-2-yl]methyl]-1H-indazol-4-amine (22°C, pH 6.5) [Ning 2021]
IC50 in Homo sapiens: 0.00564 mM for 4-[[(6-bromo-1H-indazol-4-yl)amino]methyl]phenol (22°C, pH 6.5) [Ning 2021]; 0.00578 mM for (1R,2S)-2-[[(6-bromo-1H-indazol-4-yl)amino]methyl]cyclohexyl acetate (22°C, pH 6.5) [Ning 2021]; 0.00902 mM for tert-butyl 3-[[(6-bromo-1H-indazol-4-yl)amino]methyl]pyrrolidine-1-carboxylate (22°C, pH 6.5) [Ning 2021]; 0.00945 mM for 6-bromo-1H-indazol-4-amine (22°C, pH 6.5) [Ning 2021]; 0.01309 mM for 2-[(6-bromo-1H-indazol-4-yl)amino]-1-(3-chlorophenyl)ethan-1-ol (22°C, pH 6.5) [Ning 2021]; 0.01375 mM for 6-bromo-N-[[(2S)-piperidin-2-yl]methyl]-1H-indazol-4-amine (22°C, pH 6.5) [Ning 2021]; 0.01736 mM for 6-bromo-N-[[(2R)-piperidin-2-yl]methyl]-1H-indazol-4-amine (22°C, pH 6.5) [Ning 2021]; 0.01833 mM for 2-[(6-bromo-1H-indazol-4-yl)amino]-2-(3-chlorophenyl)ethan-1-ol (22°C, pH 6.5) [Ning 2021]; 0.03022 mM for 4-([[(1S,2R)-2-hydroxycyclohexyl]methyl]amino)-1H-indazole-6-carboxylic acid (22°C, pH 6.5) [Ning 2021]; 0.03207 mM for 6-bromo-N-[(1,4-dioxaspiro[4.5]decan-6-yl)methyl]-1H-indazol-4-amine (22°C, pH 6.5) [Ning 2021]; 0.03801 mM for (1R,2S)-2-[[(5-bromo-1H-indazol-7-yl)amino]methyl]cyclohexan-1-ol (22°C, pH 6.5) [Ning 2021]; 0.04287 mM for 2-[(6-bromo-1H-indazol-4-yl)amino]-2-phenylethan-1-ol (22°C, pH 6.5) [Ning 2021]; 0.05155 mM for 6-bromo-N-[(pyridin-2-yl)methyl]-1H-indazol-4-amine (22°C, pH 6.5) [Ning 2021]; 0.0555 mM for 6-bromo-N-[[(1S,2R)-2-chlorocyclohexyl]methyl]-1H-indazol-4-amine (22°C, pH 6.5) [Ning 2021]; 0.05645 mM for 6-bromo-N-[[(2R)-pyrrolidin-2-yl]methyl]-1H-indazol-4-amine (22°C, pH 6.5) [Ning 2021]; 0.05718 mM for 4-[(1Z)-2-[(6-bromo-1H-indazol-4-yl)amino]-N-hydroxyethanimidoyl]phenol (22°C, pH 6.5) [Ning 2021]; 0.06604 mM for (1R,2S)-2-[[(5-chloro-1H-indazol-7-yl)amino]methyl]cyclohexan-1-ol (22°C, pH 6.5) [Ning 2021]; 0.1049 mM for 6-bromo-N-[(pyrrolidin-3-yl)methyl]-1H-indazol-4-amine (22°C, pH 6.5) [Ning 2021]; 0.1127 mM for N-[(azetidin-3-yl)methyl]-6-bromo-1H-indazol-4-amine (22°C, pH 6.5) [Ning 2021]; 0.1371 mM for 2-[(6-bromo-1H-indazol-4-yl)amino]-1-(4-hydroxyphenyl)ethan-1-one (22°C, pH 6.5) [Ning 2021]; 0.1783 mM for (1R,2S)-2-[[(6-chloro-1H-indazol-4-yl)amino]methyl]cyclohexan-1-ol (22°C, pH 6.5) [Ning 2021]; 0.203 mM for 6-bromo-N-[(1R,2R)-2-hydroxycyclohexyl]-1H-indazole-4-carboxamide (22°C, pH 6.5) [Ning 2021]; 0.000086 mM for epacadostat (pH 6.5, 37°C) [Zhao 2019]; 0.00037 mM for 1-(hydroxymethyl)-6,6-dimethylphenanthro[1,2-b]furan-7,10,11(6H)-trione (37°C, pH 6.5) [Zhao 2019]; 0.00084 mM for 1,6,6-trimethylphenanthro[1,2-b]furan-7,10,11(6H)-trione (37°C, pH 6.5) [Zhao 2019]
IC50 in Homo sapiens: 0.00274 mM for 1,6,6-trimethyl-10,11-dioxo-6,7,8,9,10,11-hexahydrophenanthro[1,2-b]furan-9-yl hydroxyacetate (37°C, pH 6.5) [Zhao 2019]; 0.00283 mM for 9-hydroxy-1,6,6-trimethyl-6,7,8,9-tetrahydrophenanthro[1,2-b]furan-10,11-dione (37°C, pH 6.5) [Zhao 2019]; 0.0031 mM for 7-hydroxy-1,6,6-trimethyl-6,7-dihydrophenanthro[1,2-b]furan-10,11-dione (37°C, pH 6.5) [Zhao 2019]; 0.00372 mM for 1,6,6-trimethyl-10,11-dioxo-6,7,8,9,10,11-hexahydrophenanthro[1,2-b]furan-9-yl acetate (37°C, pH 6.5) [Zhao 2019]; 0.0046 mM for 1,6,6-trimethyl-10,11-dioxo-6,7,8,9,10,11-hexahydrophenanthro[1,2-b]furan-9-yl furan-3-carboxylate (37°C, pH 6.5) [Zhao 2019]; 0.00472 mM for 1,6,6-trimethyl-10,11-dioxo-6,7,8,9,10,11-hexahydrophenanthro[1,2-b]furan-9-yl propanoate (37°C, pH 6.5) [Zhao 2019]; 0.00571 mM for 1,6,6-trimethyl-10,11-dioxo-6,7,8,9,10,11-hexahydrophenanthro[1,2-b]furan-9-yl 1,3-thiazole-2-carboxylate (37°C, pH 6.5) [Zhao 2019]; 0.00705 mM for 1,6,6-trimethyl-10,11-dioxo-6,7,8,9,10,11-hexahydrophenanthro[1,2-b]furan-9-yl cyclopropanecarboxylate (37°C, pH 6.5) [Zhao 2019]; 0.00747 mM for ethyl 1,6,6-trimethyl-10,11-dioxo-6,7,8,9,10,11-hexahydrophenanthro[1,2-b]furan-9-yl (2E)-but-2-enedioate (37°C, pH 6.5) [Zhao 2019]; 0.0215 mM for 1,6,6-trimethyl-10,11-dioxo-2-phenyl-6,7,8,9,10,11-hexahydrophenanthro[1,2-b]furan-9-yl propanoate (37°C, pH 6.5) [Zhao 2019]; 0.0293 mM for 1,6,6-trimethyl-10,11-dioxo-2-(thiophen-3-yl)-6,7,8,9,10,11-hexahydrophenanthro[1,2-b]furan-9-yl propanoate (37°C, pH 6.5) [Zhao 2019]; 0.00011 mM for 4-chlorophenyl-1,2,3-triazol-4-amine (pH and temperature not specified in the publication) [Dolsak 2021]; 0.00033 mM for 4-(3-chlorophenyl)-imidazole (pH and temperature not specified in the publication) [Dolsak 2021]; 0.00048 mM for 4-phenylimidazole (pH and temperature not specified in the publication) [Dolsak 2021]
KM in Homo sapiens: 0.02 mM for L-tryptophan [Littlejohn 2000]; 0.02 mM for L-Trp (recombinant enzyme) [Littlejohn 2000]; 0.44 mM for 5-hydroxy-L-tryptophan [Littlejohn 2000]; 0.44 mM for 5-hydroxy-L-tryptophan (recombinant enzyme) [Littlejohn 2000]; 5 mM for D-tryptophan [Littlejohn 2000]; 5 mM for D-Trp (recombinant enzyme) [Littlejohn 2000]; 0.0246 mM for L-tryptophan [Kudo 2000]; 0.0246 mM for L-Trp [Kudo 2000]; 0.043 mM for L-Trp [Ferry 2005]; 5.2 mM for D-Trp [Ferry 2005]; 0.0019 mM for D-tryptophan (H303A mutant, 50 mM potassium phosphate buffer (pH 6.5), 20 mM ascorbic acid, 0.3 mg/ml catalase, 0.01 mM methylene blue, 0.4 mM tryptophan, 37°C, 10-60 min) [Littlejohn 2003]; 0.0024 mM for D-tryptophan (H16A, 50 mM potassium phosphate buffer (pH 6.5), 20 mM ascorbic acid, 0.3 mg/ml catalase, 0.01 mM methylene blue, 0.4 mM tryptophan, 37°C, 10-60 min) [Littlejohn 2003]; 0.0044 mM for D-tryptophan (K352A mutant, 50 mM potassium phosphate buffer (pH 6.5), 20 mM ascorbic acid, 0.3 mg/ml catalase, 0.01 mM methylene blue, 0.4 mM tryptophan, 37°C, 10-60 min) [Littlejohn 2003]; 0.005 mM for D-tryptophan (wild type, 50 mM potassium phosphate buffer (pH 6.5), 20 mM ascorbic acid, 0.3 mg/ml catalase, 0.01 mM methylene blue, 0.4 mM tryptophan, 37°C, 10-60 min) [Littlejohn 2003]; 0.0053 mM for D-tryptophan (V109A mutant, 50 mM potassium phosphate buffer (pH 6.5), 20 mM ascorbic acid, 0.3 mg/ml catalase, 0.01 mM methylene blue, 0.4 mM tryptophan, 37°C, 10-60 min) [Littlejohn 2003]; 0.0056 mM for L-tryptophan (H16A mutant, 50 mM potassium phosphate buffer (pH 6.5), 20 mM ascorbic acid, 0.3 mg/ml catalase, 0.01 mM methylene blue, 0.4 mM tryptophan, 37°C, 10-60 min) [Littlejohn 2003]; 0.0089 mM for L-tryptophan (V109A mutant, 50 mM potassium phosphate buffer (pH 6.5), 20 mM ascorbic acid, 0.3 mg/ml catalase, 0.01 mM methylene blue, 0.4 mM tryptophan, 37°C, 10-60 min) [Littlejohn 2003]; 0.0094 mM for L-tryptophan (H303A mutant, 50 mM potassium phosphate buffer (pH 6.5), 20 mM ascorbic acid, 0.3 mg/ml catalase, 0.01 mM methylene blue, 0.4 mM tryptophan, 37°C, 10-60 min) [Littlejohn 2003]; 0.02 mM for L-tryptophan (wild type, 50 mM potassium phosphate buffer (pH 6.5), 20 mM ascorbic acid, 0.3 mg/ml catalase, 0.01 mM methylene blue, 0.4 mM tryptophan, 37°C, 10-60 min) [Littlejohn 2003]; 0.0201 mM for L-tryptophan (K352A mutant, 50 mM potassium phosphate buffer (pH 6.5), 20 mM ascorbic acid, 0.3 mg/ml catalase, 0.01 mM methylene blue, 0.4 mM tryptophan, 37°C, 10-60 min) [Littlejohn 2003]
KM in Homo sapiens: 0.1 mM for 5-hydroxy-L-tryptophan (H303A mutant, 50 mM potassium phosphate buffer (pH 6.5), 20 mM ascorbic acid, 0.3 mg/ml catalase, 0.01 mM methylene blue, 0.4 mM tryptophan, 37°C, 10-60 min) [Littlejohn 2003]; 0.1 mM for 5-hydroxy-L-tryptophan (V109A mutant, 50 mM potassium phosphate buffer (pH 6.5), 20 mM ascorbic acid, 0.3 mg/ml catalase, 0.01 mM methylene blue, 0.4 mM tryptophan, 37°C, 10-60 min) [Littlejohn 2003]; 0.14 mM for 5-hydroxy-L-tryptophan (H16A, 50 mM potassium phosphate buffer (pH 6.5), 20 mM ascorbic acid, 0.3 mg/ml catalase, 0.01 mM methylene blue, 0.4 mM tryptophan, 37°C, 10-60 min) [Littlejohn 2003]; 0.17 mM for 5-hydroxy-L-tryptophan (K352A mutant, 50 mM potassium phosphate buffer (pH 6.5), 20 mM ascorbic acid, 0.3 mg/ml catalase, 0.01 mM methylene blue, 0.4 mM tryptophan, 37°C, 10-60 min) [Littlejohn 2003]; 0.4 mM for 5-hydroxy-L-tryptophan (wild type, 50 mM potassium phosphate buffer (pH 6.5), 20 mM ascorbic acid, 0.3 mg/ml catalase, 0.01 mM methylene blue, 0.4 mM tryptophan, 37°C, 10-60 min) [Littlejohn 2003]; 0.018 mM for L-tryptophan (50 mM potassium phosphate, pH 6.5, 10 mM ascorbic acid, 0.01 mM methylene blue, 0.1 mg catalase, 37°C, 10 min) [Southan 1996]; 0.056 mM for 6-methyl-DL-tryptophan (50 mM potassium phosphate, pH 6.5, 10 mM ascorbic acid, 0.01 mM methylene blue, 0.1 mg catalase, 37°C, 10 min) [Southan 1996]; 0.088 mM for 5-methyl-DL-tryptophan (50 mM potassium phosphate, pH 6.5, 10 mM ascorbic acid, 0.01 mM methylene blue, 0.1 mg catalase, 37°C, 10 min) [Southan 1996]; 0.113 mM for 5-methoxy-DL-tryptophan (50 mM potassium phosphate, pH 6.5, 10 mM ascorbic acid, 0.01 mM methylene blue, 0.1 mg catalase, 37°C, 10 min) [Southan 1996]; 3.795 mM for D-tryptophan (50 mM potassium phosphate, pH 6.5, 10 mM ascorbic acid, 0.01 mM methylene blue, 0.1 mg catalase, 37°C, 10 min) [Southan 1996]; 0.074 mM for L-tryptophan (37°C, pH 6.5) [Austin 2009]; 0.68 mM for 5-hydroxy-L-tryptophan (37°C, pH 6.5) [Austin 2009]; 5.2 mM for D-tryptophan (37°C, pH 6.5) [Austin 2009]; 0.006 mM for 5-fluoro-tryptophan [Basran 2008]; 0.007 mM for L-tryptophan [Basran 2008]; 0.017 mM for 5-hydroxy-tryptophan [Basran 2008]; 0.098 mM for 5-methyl-tryptophan [Basran 2008]; 0.222 mM for L-tryptophan [Basran 2008, Rafice 2009]; 0.36 mM for 5-fluoro-tryptophan [Basran 2008]; 1.57 mM for D-tryptophan [Basran 2008]; 0.18 mM for D-tryptophan (pH 7.0) [Batabyal 2007]; 0.19 mM for L-tryptophan (pH 7.0) [Batabyal 2007]; 0.1815 mM for L-tryptophan [Yuasa 2007]
KM in Homo sapiens: 4.676 mM for D-tryptophan [Yuasa 2007]; 0.01 mM for L-tryptophan [Rafice 2009]; 0.207 mM for L-tryptophan [Nakashima 2008]; 0.015 mM for L-tryptophan [Lu 2009]; 0.015 mM for L-tryptophan (in the presence of 5.1 mM 3-indole ethanol) [Lu 2009]; 0.016 mM for L-tryptophan (in the presence of 2.5 mM 3-indole ethanol) [Lu 2009]; 0.042 mM for O2 [Lu 2009]; 0.062 mM for 1-methyl-L-tryptophan [Lu 2009]; 2.6 mM for D-tryptophan [Lu 2009]; 0.0825 mM for L-tryptophan (pH 8.0, normal atmospheric conditions) [Fukumura 2009]; 0.18 mM for L-tryptophan (pH 7.0, normal atmospheric conditions) [Fukumura 2009]; 0.488 mM for L-tryptophan (H76A mutant enzyme, pH 8.0, normal atmospheric conditions) [Fukumura 2009]; 1.29 mM for L-tryptophan (Y42F mutant enzyme, pH 8.0, normal atmospheric conditions) [Fukumura 2009]; 0.042 mM for L-tryptophan [Kumar 2008b]; 0.018 mM for L-tryptophan [Arefayene 2009]; 0.0234 mM for L-tryptophan (A4T mutant protein) [Arefayene 2009]; 0.0296 mM for L-tryptophan (R77H mutant protein) [Arefayene 2009]; 0.0342 mM for L-tryptophan (R77K mutant protein) [Arefayene 2009]; 0.00072 mM for L-tryptophan (NADPH-cytochrome P450 reductase-supported oxidation, in the absence of methylene blue and cytochrome b5, in PBS buffer (pH 7.4), at 37°C) [Pearson 2010]; 0.0015 mM for L-tryptophan (NADPH-cytochrome P450 reductase-supported oxidation, in the absence of methylene blue and in the presence of 250 nM cytochrome b5, in PBS buffer (pH 7.4), at 37°C) [Pearson 2010]; 0.0017 mM for L-tryptophan (NADPH-cytochrome P450 reductase-supported oxidation, in the presence of 0.0001 mM methylene blue and in the absence of cytochrome b5, in PBS buffer (pH 7.4), at 37°C) [Pearson 2010]; 0.0019 mM for L-tryptophan (NADPH-cytochrome P450 reductase-supported oxidation, in the presence of 0.0001 mM methylene blue and 250 nM cytochrome b5, in PBS buffer (pH 7.4), at 37°C) [Pearson 2010]; 0.0039 mM for L-tryptophan (NADPH-cytochrome P450 reductase-supported oxidation, in the presence of 0.0005 mM methylene blue and in the absence of cytochrome b5, in PBS buffer (pH 7.4), at 37°C) [Pearson 2010]; 0.004 mM for L-tryptophan (NADPH-cytochrome P450 reductase-supported oxidation, in the presence of 0.0005 mM methylene blue and 250 nM cytochrome b5, in PBS buffer (pH 7.4), at 37°C) [Pearson 2010]; 0.0049 mM for L-tryptophan (NADPH-cytochrome P450 reductase-supported oxidation, in the presence of 0.001 mM methylene blue and in the absence of cytochrome b5, in PBS buffer (pH 7.4), at 37°C) [Pearson 2010]

Enzyme: EC 1.13.11.52: indoleamine 2,3-dioxygenase.

References:
[Littlejohn 2000] Littlejohn, T.K.; Takikawa, O.; Skylas, D.; Jamie, J.F.; Walker, M.J.; Truscott, R.J.W. Expression and purification of recombinant human indoleamine 2,3-dioxygenase (2000), Protein Expr. Purif., 19, 22-29.
[Kudo 2000] Kudo, Y.; Boyd, C.A.R. Human placental indoleamine 2,3-dioxygenase: cellular localization and characterization of an enzyme preventing fetal rejection (2000), Biochim. Biophys. Acta, 1500, 119-124.
[Ferry 2005] Ferry, G.; Ubeaud, C.; Lambert, P.H.; Bertin, S.; Coge, F.; Chomarat, P.; Delagrange, P.; Serkiz, B.; Bouchet, J.P.; Truscott, R.J.W.; Boutin, J.A. Molecular evidence that melatonin is enzymatically oxidized in a different manner than tryptophan: investigations with both indoleamine 2,3-dioxygenase and myeloperoxidase (2005), Biochem. J., 388, 205-215.
[Littlejohn 2003] Littlejohn, T.K.; Takikawa, O.; Truscott, R.J.W.; Walker, M.J. Asp274 and His346 are essential for heme binding and catalytic function of human indolamine 2,3-dioxygenase (2003), J. Biol. Chem., 278, 29525-29531.
[Southan 1996] Southan, M.D.; Truscott, R.J.W.; Jamie, J.F.; Pelosi, L.; Walker, M.J.; Maeda, H.; Iwamoto, Y.; Tone, S. Structural requirements of the competitive binding site of recombinant human indoleamine 2,3-dioxygenase (1996), Med. Chem. Res., 6, 343-352.
[Austin 2009] Austin, C.J.; Astelbauer, F.; Kosim-Satyaputra, P.; Ball, H.J.; Willows, R.D.; Jamie, J.F.; Hunt, N.H. Mouse and human indoleamine 2,3-dioxygenase display some distinct biochemical and structural properties (2009), Amino Acids, 36, 99-106.
[Basran 2008] Basran, J.; Rafice, S.A.; Chauhan, N.; Efimov, I.; Cheesman, M.R.; Ghamsari, L.; Raven, E.L. A kinetic, spectroscopic, and redox study of human tryptophan 2,3-dioxygenase (2008), Biochemistry, 47, 4752-4760.
[Batabyal 2007] Batabyal, D.; Yeh, S.R. Human tryptophan dioxygenase: a comparison to indoleamine 2,3-dioxygenase (2007), J. Am. Chem. Soc., 129, 15690-15701.
[Yuasa 2007] Yuasa, H.J.; Takubo, M.; Takahashi, A.; Hasegawa, T.; Noma, H.; Suzuki, T. Evolution of vertebrate indoleamine 2,3-dioxygenases (2007), J. Mol. Evol., 65, 705-714.
[Rafice 2009] Rafice, S.A.; Chauhan, N.; Efimov, I.; Basran, J.; Raven, E.L. Oxidation of L-tryptophan in biology: a comparison between tryptophan 2,3-dioxygenase and indoleamine 2,3-dioxygenase (2009), Biochem. Soc. Trans., 37, 408-412.
[Nakashima 2008] Nakashima, H.; Uto, Y.; Nakata, E.; Nagasawa, H.; Ikkyu, K.; Hiraoka, N.; Nakashima, K.; Sasaki, Y.; Sugimoto, H.; Shiro, Y.; Hashimoto, T.; Okamoto, Y.; Asakawa, Y.; Hori, H. Synthesis and biological activity of 1-methyl-tryptophan-tirapazamine hybrids as hypoxia-targeting indoleamine 2,3-dioxygenase inhibitors (2008), Bioorg. Med. Chem., 16, 8661-8669.
[Lu 2009] Lu, C.; Lin, Y.; Yeh, S.R. Inhibitory substrate binding site of human indoleamine 2,3-dioxygenase (2009), J. Am. Chem. Soc., 131, 12866-12867.
[Fukumura 2009] Fukumura, E.; Sugimoto, H.; Misumi, Y.; Ogura, T.; Shiro, Y. Cooperative binding of L-trp to human tryptophan 2,3-dioxygenase: resonance Raman spectroscopic analysis (2009), J. Biochem., 145, 505-515.
[Kumar 2008b] Kumar, S.; Jaller, D.; Patel, B.; LaLonde, J.M.; DuHadaway, J.B.; Malachowski, W.P.; Prendergast, G.C.; Muller, A.J. Structure based development of phenylimidazole-derived inhibitors of indoleamine 2,3-dioxygenase (2008), J. Med. Chem., 51, 4968-4977.
[Arefayene 2009] Arefayene, M.; Philips, S.; Cao, D.; Mamidipalli, S.; Desta, Z.; Flockhart, D.A.; Wilkes, D.S.; Skaar, T.C. Identification of genetic variants in the human indoleamine 2,3-dioxygenase (IDO1) gene, which have altered enzyme activity (2009), Pharmacogenet. Genomics, 19, 464-476.
[Pearson 2010] Pearson, J.T.; Siu, S.; Meininger, D.P.; Wienkers, L.C.; Rock, D.A. In vitro modulation of cytochrome P450 reductase supported indoleamine 2,3-dioxygenase activity by allosteric effectors cytochrome b5 and methylene blue (2010), Biochemistry, 49, 2647-2656.
[Markwalder 2017] Markwalder, J.A.; Seitz, S.P.; Blat, Y.; Elkin, L.; Hunt, J.T.; Pabalan, J.G.; Jure-Kunkel, M.N.; Vite, G.D.; Covello, K. Identification and optimization of a novel series of indoleamine 2,3-dioxygenase inhibitors (2017), Bioorg. Med. Chem. Lett., 27, 582-585 .
[Griglio 2018] Griglio, A.; Torre, E.; Serafini, M.; Bianchi, A.; Schmid, R.; Coda Zabetta, G.; Massarotti, A.; Sorba, G.; Pirali, T.; Fallarini, S. A multicomponent approach in the discovery of indoleamine 2,3-dioxygenase 1 inhibitors Synthesis, biological investigation and docking studies (2018), Bioorg. Med. Chem. Lett., 28, 651-657 .
[Williams 2018] Williams, D.K.; Markwalder, J.A.; Balog, A.J.; Chen, B.; Chen, L.; Donnell, J.; Haque, L.; Hart, A.C.; Mandal, S.K.; Nation, A.; Shan, W.; Vite, G.D.; Covello, K.; Hunt, J.T.; Jure-Kunkel, M.N.; Seitz, S.P. Development of a series of novel o-phenylenediamine-based indoleamine 2,3-dioxygenase 1 (IDO1) inhibitors (2018), Bioorg. Med. Chem. Lett., 28, 732-736 .
[Kong 2020] Kong, K.M.; Zhang, J.W.; Liu, B.Z.; Meng, G.R.; Zhang, Q. Discovery of 5-(pyridin-3-yl)-1H-indole-4,7-diones as indoleamine 2,3-dioxygenase 1 (IDO1) inhibitors (2020), Bioorg. Med. Chem. Lett., 30, 126901 .
[Li 2020] Li, Y.; Zhang, S.; Wang, R.; Cui, M.; Liu, W.; Yang, Q.; Kuang, C. Synthesis of novel tryptanthrin derivatives as dual inhibitors of indoleamine 2,3-dioxygenase 1 and tryptophan 2,3-dioxygenase (2020), Bioorg. Med. Chem. Lett., 30, 127159 .
[Klar 2020] Klar, R.; Michel, S.; Schell, M.; Hinterwimmer, L.; Zippelius, A.; Jaschinski, F. A highly efficient modality to block the degradation of tryptophan for cancer immunotherapy locked nucleic acid-modified antisense oligonucleotides to inhibit human indoleamine 2,3-dioxygenase 1/tryptophan 2,3-dioxygenase expression (2020), Cancer Immunol. Immunother., 69, 57-67 .
[Xu 2017] Xu, H.; Song, Y.; Yang, Q. A novel high throughput virtual screening protocol to discover new indoleamine 2,3-dioxygenase 1 (IDO1) inhibitors (2017), Chem. Pharm. Bull., 65, 714-717 .
[Kwon 2019] Kwon, M.; Ko, S.K.; Jang, M.; Kim, G.H.; Ryoo, I.J.; Son, S.; Ryu, H.W.; Oh, S.R.; Lee, W.K.; Kim, B.Y.; Jang, J.H.; Ahn, J.S. Inhibitory effects of flavonoids isolated from Sophora flavescens on indoleamine 2,3-dioxygenase 1 activity (2019), J. Enzyme Inhib. Med. Chem., 34, 1481-1488 .
[Peng 2020] Peng, Y.H.; Liao, F.Y.; Tseng, C.T.; Kuppusamy, R.; Li, A.S.; Chen, C.H.; Fan, Y.S.; Wang, S.Y.; Wu, M.H.; Hsueh, C.C.; Chang, J.Y.; Lee, L.C.; Shih, C.; Shia, K.S.; Yeh, T.K.; Hung, M.S.; Kuo, C.C.; Song, J.S.; Wu, S.Y.; Ueng, S.H. Unique sulfur-aromatic interactions contribute to the binding of potent imidazothiazole indoleamine 2,3-dioxygenase inhibitors (2020), J. Med. Chem., 63, 1642-1659 .
[Ning 2021] Ning, X.L.; Li, Y.Z.; Huo, C.; Deng, J.; Gao, C.; Zhu, K.R.; Wang, M.; Wu, Y.X.; Yu, J.L.; Ren, Y.L.; Luo, Z.Y.; Li, G.; Chen, Y.; Wang, S.Y.; Peng, C.; Yang, L.L.; Wang, Z.Y.; Wu, Y.; Qian, S.; Li, G.B. X-ray structure-guided discovery of a potent, orally bioavailable, dual human indoleamine/tryptophan 2,3-dioxygenase (hIDO/hTDO) inhibitor that shows activity in a mouse model of Parkinsons disease (2021), J. Med. Chem., 64, 8303-8332 .
[Zhao 2019] Zhao, H.; Sun, P.; Guo, W.; Wang, Y.; Zhang, A.; Meng, L.; Ding, C. Discovery of indoleamine 2,3-dioxygenase 1 (IDO-1) inhibitors based on ortho-naphthaquinone-containing natural product (2019), Molecules, 24, 1059 .
[Dolsak 2021] Dolsak, A.; Gobec, S.; Sova, M. Indoleamine and tryptophan 2,3-dioxygenases as important future therapeutic targets (2021), Pharmacol. Ther., 221, 107746 .